nitrite reduction (hemoglobin)

3 reactions in ModelSEED biochemistry, ordered through shared intermediates.

1. unnamed reaction (rxn46611): H2O + NH3 + 2 Ferrihemoglobins <=> 3 H+ + Hydroxylamine + 2 Ferrohemoglobins
2. unnamed reaction (rxn46727): Hydroxylamine + 3 Ferrihemoglobins <=> 3 H+ + NO + 3 Ferrohemoglobins
3. unnamed reaction (rxn41331): H2O + NO + Ferrihemoglobins <=> H+ + Nitrite + Ferrohemoglobins. EC 1.7.2.-

Classes: Nitrogen Compound Metabolism; Inorganic Nutrient Metabolism; Degradation/Utilization/Assimilation